# The Urea-derivatized Phosphatidyl Choline Anion Carrier (UPC-AC) Family (TC 2.B.66)

Transporter Classification Database family. Class 2: Electrochemical Potential-driven Transporters; subclass 2.B: Nonribosomally synthesized porters.

The Urea-derivatized Phosphatidyl Choline Anion Carrier (UPC-AC) Family

A synthetic membrane transporter operates in vesicles by a relay mechanism (McNally et al. 2008). The transporter is a phosphatidylcholine derivative with a urea group appended to the end of its sn-2 acyl chain. The urea can bind a chloride ion at the membrane surface via hydrogen bonds and then relay it through the bilayer interior to an acceptor molecule located in the opposite membrane leaflet. Three phosphatidylcholine derivatives were studied, and transport rates increased with transporter affinity for chloride. An anion countertransport process using a relay mechanism and a kinetically active aggregate of two or four transporter molecules was proposed. Transport is inhibited if the transporter resides in only one leaflet of the membrane, if the bilayer is too thick, and if the counteranion is the sulfate dianion. The system facilitates membrane transport via a two-station relay mechanism (Shen et al. 2022).

Artificial membrane-active molecular machines include molecular swings, ion fishers, ion swimmers, rotors, tetrapuses and dodecapuses that permeabilize the membrane via swinging, ion-fishing, swimming, rotating, or swing-relaying actions, respectively (Shen et al. 2022). These systems span the membrane in a way akin to channels but with built-in flexible arms that can swing or bend in the dynamic membrane environment, transporting ions by constantly changing ion permeation pathways that are more defined than carriers but less defined than channels. Applying benzo-crown ether groups as the ion-binding and ion-transporting units, these transporters differ in ion transport property. For example, K+ transport activity is achieved by the molecular swing also termed a 'motional channel'. Molecular ion swimmers that contain 10 to 14 carbon atom alkyl linkers are highly active and selective (RK+/RNa+ = 8). Crown ether-appended molecular dodecapuses that establish the C60-fullerene core provide an excellent platform to allow for direct translation of solution binding affinity to transmembrane ion transport selectivity (Shen et al. 2022).